A compound

Properties
- Formula: C19H21NO4
- Exact mass: 327.1471
- Mol weight: 327.37

Reactions
- (R)-Reticuline + [Reduced NADPH---hemoprotein reductase] + Oxygen <=> this compound + [Oxidized NADPH---hemoprotein reductase] + 2 H2O (R04696, EC 1.14.19.67)
- Salutaridinol + NADP+ <=> this compound + NADPH + H+ (R04697, EC 1.1.1.248)

Pathways
- Isoquinoline alkaloid biosynthesis (map00950)
- Metabolic pathways (map01100)
- Biosynthesis of secondary metabolites (map01110)

Modules
- Morphine biosynthesis, (S)-reticuline => morphine (M00944)

Classification
- Phytochemical compounds > Alkaloids > Alkaloids derived from tyrosine > Isoquinoline alkaloids

This compound is Salutaridine.
KEGG compound C05179
Also called: Sinoacutine; 5,6,8,14-Tetradehydro-4-hydroxy-3,6-dimethoxy-17-methyl-morphinan-7-one

Cross-references
- CAS: 1936-18-1
- PubChem: 7590
- ChEBI: 17225
- KNApSAcK: C00001916
- J-GLOBAL: J7.824G
